Reaction: 5-Aminopentanoate <=> D-Proline
KEGG reaction R02825

[Equation]
5-Aminopentanoate <=> D-Proline

[Compounds]
- 5-Aminopentanoate (C00431, C5H11NO2)
- D-Proline (C00763, C5H9NO2)

[Substrate-product pairs]
- 5-Aminopentanoate / D-Proline (RC00790)

[Pathways]
- Arginine and proline metabolism (map00330)
- D-Amino acid metabolism (map00470)
- Metabolic pathways (map01100)

[Enzymes]
- D-proline reductase (EC 1.21.4.1)
- 2,4-diaminopentanoate dehydrogenase (EC 1.4.1.12)

[Orthologs]
- D-proline reductase (dithiol) PrdA (prdA, K10793)
- D-proline reductase (dithiol) PrdB (prdB, K10794)
- 2,4-diaminopentanoate dehydrogenase (ord, K21672)

[Comment]
- incomplete reaction (donor is unidentified in vivo, dl-dihydrolipoate or other dithiols in vitro)

[Cross-references]
- RHEA: 12740
